Pathway figure: Hypothetical representation of two states of the MYC network and their impact on gene expression programs that influence growth, proliferation, differentiation, apoptosis and metabolism
Paper: The MYC transcription factor network: balancing metabolism, proliferation and oncogenesis. Patrick A. Carroll, et al. Front Med. ;12(4):412-425. PMC7358075, F5
Possible Homo sapiens genes, matched automatically to the figure's text: MLX

Caption: A hypothetical representation of two states of the MYC network and their impact on gene expression programs that influence growth, proliferation, differentiation, apoptosis and metabolism. (A) A balanced network in which gene expression is controlled through normal endogenous regulation of the MYC network. Transcriptional effects of MYC-MAX are balanced by MNT (heterodimerized with either MAX or MLX), MGA-MAX, and, under conditions of stress, by MLXIP-MLX or MLXIPL-MLX. (B) An unbalanced network due to deregulation of MYC expression. In this state MYC-MAX suppresses differentiation, reprograms metabolism, and triggers the apoptotic pathway. The suppressive effects of MGA-MAX and MNT-MAX/MLX on proliferation are overwhelmed by MYC-MAX which contributes to suppression of MYC-induced apoptosis. Increased nuclear accumulation of MLXIP-MLX (in response to deregulated MYC and/or metabolic stress) adjusts metabolic reprogramming by MYC-MAX and further reduces apoptosis. The effects on gene expression are presumed to occur through genomic binding and co-occupancy by network members. Green arrows, transcriptional activation; red arrows, transcriptional repression. Arrow width proportional to estimated transcriptional effect. Diagram adapted from [].
